# Acyl-coenzyme A oxidase (POX1, YGL205W, UniProt P13711); also called Acyl-CoA oxidase

Organism: Saccharomyces cerevisiae S288C
EC: 1.3.3.6
Location: Peroxisome
General function: Involved in acyl-CoA dehydrogenase activity
Specific function: Acyl-CoA + O(2) = trans-2,3-dehydroacyl-CoA + H(2)O(2)

## Reactions
decanoyl-CoA + oxygen => Hydrogen peroxide + trans-dec-2-enoyl-CoA
lauroyl-CoA + oxygen => (2E)-Dodecenoyl-CoA + Hydrogen peroxide
oxygen + hexacosanoyl-CoA => Hydrogen peroxide + trans-hexacos-2-enoyl-CoA
Palmityl-CoA + oxygen => Hydrogen peroxide + hexadec-2-enoyl-CoA
stearoyl-CoA + oxygen => trans-octadec-2-enoyl-CoA + Hydrogen peroxide

## Pathways
Biosynthesis of unsaturated fatty acids (PW002403); Fatty acid metabolism (PW002460); Biosynthesis of unsaturated fatty acids (ec01040); Fatty acid metabolism (ec00071); alpha-Linolenic acid metabolism (ec00592)

## Metabolites
Coenzyme A; NAD; NADH; Acetyl-CoA; NAD(+); NADPH; NADP; trans-dec-2-enoyl-CoA; trans-dodec-2-enoyl-CoA; trans-hexacos-2-enoyl-CoA; hexadec-2-enoyl-CoA; trans-octadec-2-enoyl-CoA; trans-tetradec-2-enoyl-CoA; palmitoyl-CoA; myristoyl-CoA; lauroyl-CoA; octanoyl-CoA; decanoyl-CoA; hexacosanoyl-CoA; stearoyl-CoA; oleoyl-CoA; hydron; Hydrogen peroxide; water; oxygen; Tetracosanoyl-CoA

## Gene Ontology
Component: organelle; membrane-bounded organelle; intracellular membrane-bounded organelle; microbody; peroxisome
Function: catalytic activity; oxidoreductase activity, acting on the CH-CH group of donors, oxygen as acceptor; acyl-CoA oxidase activity; oxidoreductase activity, acting on the CH-CH group of donors; binding; acyl-CoA dehydrogenase activity; nucleoside binding; purine nucleoside binding; adenyl nucleotide binding; FAD or FADH2 binding; oxidoreductase activity
Process: organic acid metabolic process; oxoacid metabolic process; carboxylic acid metabolic process; metabolic process; cellular metabolic process; fatty acid catabolic process; fatty acid beta-oxidation; monocarboxylic acid metabolic process; fatty acid metabolic process; oxidation reduction

## References
PMID 2189786, PMID 9169869, PMID 9153757, PMID 12872131